An enzyme

[Reaction]
  chorismate + 2 L-glutamine + H2O = 4-amino-4-deoxychorismate + 2 L-glutamate + NH3 (overall reaction)
  (1a) 2 L-glutamine + 2 H2O = 2 L-glutamate + 2 NH3
  (1b) chorismate + NH3 = (2S)-2-amino-4-deoxychorismate + H2O
  (1c) (2S)-2-amino-4-deoxychorismate + NH3 = 4-amino-4-deoxychorismate + NH3

[Reactions in KEGG]
  L-Glutamine + H2O <=> L-Glutamate + Ammonia (R00256)
  Chorismate + 2 L-Glutamine + H2O <=> 4-Amino-4-deoxychorismate + 2 L-Glutamate + Ammonia (R12939)
  Chorismate + Ammonia <=> 2-Amino-2-deoxyisochorismate + H2O (R12937)
  2-Amino-2-deoxyisochorismate + Ammonia <=> 4-Amino-4-deoxychorismate + Ammonia (R12938)

[Substrates]
  chorismate; L-glutamine; H2O; NH3; (2S)-2-amino-4-deoxychorismate

[Products]
  4-amino-4-deoxychorismate; L-glutamate; NH3; (2S)-2-amino-4-deoxychorismate; H2O

[Pathways]
  Folate biosynthesis (map00790)

The enzyme described above: 4-amino-4-deoxychorismate synthase (2-amino-4-deoxychorismate-forming)
EC 2.6.1.123
Class: Transferases > Transferring nitrogenous groups > Transaminases
Systematic name: chorismate:L-glutamine aminotransferase (2-amino-4-deoxychorismate-forming)
Also called: ADCS (ambiguous); ADC synthase (ambiguous); pabAB (gene names)

[Comment]
  The enzyme, characterized from the bacterium Bacillus subtilis, is a heterodimer. The PabA subunit acts successively on two molecules of L-glutamine, hydrolysing each to L-glutamate and ammonia (cf. EC 3.5.1.2, glutaminase). The ammonia molecules are channeled to the active site of PabB, which catalyses the formation of 4-amino-4-deoxychorismate from chorismate in two steps via the intermediate 2-amino-4-deoxychorismate. cf. EC 2.6.1.85, aminodeoxychorismate synthase.

[Orthologs]
  4-amino-4-deoxychorismate synthase (2-amino-4-deoxychorismate-forming) component II (pabA, K25575)
  4-amino-4-deoxychorismate synthase (2-amino-4-deoxychorismate-forming) component I (pabB, K25578)

[History]
  EC 2.6.1.123 created 2021

[References]
  Schadt HS et al. 2-Amino-2-deoxyisochorismate is a key intermediate in Bacillus subtilis p-aminobenzoic acid biosynthesis. J Am Chem Soc 131:3481-3 (2009) PMID:19275258
  Bera AK et al. Structure of aminodeoxychorismate synthase from Stenotrophomonas maltophilia. Biochemistry 51:10208-17 (2012) PMID:23230967
